MAPK pathway indifference in melanoma
A convergence-based framework for cancer drug resistance. David J. Konieczkowski, et al. Cancer Cell. ;33(5):801-815. PMC5957297, F5

Pathway indifference confers drug resistance via an alternate cellular state that is independent of the index drug-inhibited pathway and its original oncogenic effectors. In BRAF-mutant melanoma, the index drug-sensitive transcriptional state is characterized by MAPK-dependent activity of the MITF transcription factor. Resistance to MAPK pathway inhibition can be achieved by transition to an NF-κB-driven, low-MITF transcriptional state that does not require MAPK input for its maintenance.In prostate cancer, alternative AR-independent cellular states are characterized by Wnt5A-driven and neuroendocrine-like transcriptional programs and are indifferent to inhibition of the AR signaling axis.

Automatic matches of the figure's words to Homo sapiens gene names (unchecked): BRAF, MITF, AR, WNT5A
